CAVIN3 (Homo sapiens): relations recorded in Comparative Toxicogenomics Database
This database curates links between chemicals and genes. Its gene-to-gene pairs are inferred by rule, often only because both genes are linked to the same chemical, so the cited papers may not show a direct effect.

CAVIN3 has its expression controlled by NOG [PMID 27188386]; PPARA [PMID 19710929]; TGFB1 [PMID 30165855].
CAVIN3 is affected by 17beta-estradiol [PMID 30165855]; 2,3,7,8-tetrachlorodibenzodioxine [PMID 16054898, 18796159, 20106945, 20959002, 21215274, 22342509 and 2 more]; Arsenic Trioxide [PMID 25419056]; Bisphenol B [PMID 34186270]; CH-223191 [PMID 29704546]; S-(1,2-dichlorovinyl)-L-cysteine [PMID 35811015]; Vitamin E [PMID 19244175]; aflatoxin B1 [PMID 30157460]; aristolochic acid A [PMID 33212167]; arsenite(3-) [PMID 23974009]; benzo[a]pyrene [PMID 20106945, 22228805, 27901495, 30157460]; bis(2-ethylhexyl) phthalate [PMID 31163220]; bisphenol A [PMID 31601247, 34186270]; bisphenol F [PMID 34186270]; cadmium dichloride [PMID 24527689]; carbamazepine [PMID 25979313]; cobalt dichloride [PMID 19320972]; crocidolite asbestos [PMID 25351596]; cyclosporin A [PMID 20106945, 27989131]; cytarabine [PMID 21198554]; dorsomorphin [PMID 27188386]; doxorubicin [PMID 29803840]; fonofos [PMID 22847954]; lipopolysaccharide [PMID 35811015]; methylarsonous acid [PMID 23487506].
CAVIN3 is affected by methylmercury chloride [PMID 23179753]; parathion [PMID 22847954]; perfluorononanoic acid [PMID 32588087]; phenylmercury acetate [PMID 26272509, 27188386]; pirinixic acid [PMID 19710929]; silicon dioxide [PMID 25895662]; sulindac [PMID 11906190]; sunitinib [PMID 31533062]; temozolomide [PMID 31758290]; terbufos [PMID 22847954]; tetrahydropalmatine [PMID 20109541]; titanium dioxide [PMID 30910687]; toluene [PMID 28245982]; trichostatin A [PMID 24935251, 26272509, 27188386]; valproic acid [PMID 23179753, 24383497, 25979313, 26272509, 27188386, 28001369 and 1 more].